An enzyme class
Reactions measured:
- NAD+ + Reduced rubredoxin <-> NADH + H+ + Oxidized rubredoxin
- NADP+ + Reduced rubredoxin <-> H+ + NADPH + Oxidized rubredoxin

EC 1.18.1.1, rubredoxin---NAD+ reductase (SABIO-RK enzyme)
Other names: rubredoxin:NAD+ oxidoreductase; rubredoxin reductase; rubredoxin-nicotinamide adenine dinucleotide reductase; dihydronicotinamide adenine dinucleotide-rubredoxin reductase; reduced nicotinamide adenine dinucleotide-rubredoxin reductase; NADH-rubredoxin reductase; rubredoxin-NAD reductase; NADH: rubredoxin oxidoreductase; DPNH-rubredoxin reductase; NADH-rubredoxin oxidoreductase
Class: Oxidoreductases > Acting on reduced ferredoxin as donor > With NAD(+) or NADP(+) as acceptor